Reaction: L-histidine (MNXM1107769) + ATP (MNXM3) + L-methionine (MNXM738804) = ADP (MNXM40333) + Met His (MNXM732128) + phosphate (MNXM9)
Not balanced or not checked.
Compounds:
- L-histidine (MNXM1107769; chebi:57595), C6H9N3O2, charge 0, SMILES [NH3+][C@@H](CC1=CNC=N1)C(=O)[O-]
- ATP (MNXM3; chebi:30616), C10H12N5O13P3, charge -4, SMILES NC1=NC=NC2=C1N=CN2[C@@H]1O[C@H](COP(=O)([O-])OP(=O)([O-])OP(=O)([O-])[O-])[C@@H](O)[C@H]1O
- L-methionine (MNXM738804; chebi:57844), C5H11NO2S, charge 0, SMILES CSCC[C@H]([NH3+])C(=O)[O-]
- ADP (MNXM40333; chebi:456216), C10H12N5O10P2, charge -3, SMILES NC1=NC=NC2=C1N=CN2[C@@H]1O[C@H](COP(=O)([O-])OP(=O)([O-])[O-])[C@@H](O)[C@H]1O
- Met His (MNXM732128; biggM:met_L_his__L)
- phosphate (MNXM9; chebi:43474), HO4P, charge -2, SMILES [H]OP(=O)([O-])[O-]

The same reaction in each source database:
- BiGG: ADP C10H12N5O10P2 + H+ + Phosphate + Met His C11H18N4O3S = ATP C10H12N5O13P3 + L-Histidine + L-Methionine

Names: L amino acid ligase met his

Source identifiers: BiGG LAAL42
MetaNetX MNXR145393
